Text mining of the figure suggests these Homo sapiens genes: IRS1, STAT3, SOCS3

Caption: In obesity, a local inflammation in heart increases macrophage and cytokine levels, such as IL-6, that affect myocardial glucose metabolism. IL-6 activates STAT3-SOCS3 signaling pathway which suppresses IRS-associated insulin signaling and insulin-mediated glucose metabolism (insulin resistance) in heart. Inflammation and IL-6 also inhibit AMPK activity that reduces basal glucose metabolism in heart. Impaired capacity to utilize glucose during a physiological stress, such as ischemia, may contribute to insufficient cardiomyocyte energetics, cell death, cardiomyopathy, and diabetic heart failure.
Paper: New Insights into insulin resistance in the diabetic heart. Susan Gray, et al. Trends Endocrinol Metab. ;22(10):394-403. PMC3183400, F4
Pathway figure: New Insights into insulin resistance in the diabetic heart
